Organism: Kocuria rhizophila (strain ATCC 9341 / DSM 348 / NBRC 103217 / DC2201)

Sub-pathway: beta-alanine from L-aspartate
Step 1 of 1: Aspartate 1-decarboxylase, gene panD (KRH_03780), UniProt B2GGA2, EC 4.1.1.11
  L-aspartate + H(+) = beta-alanine + CO2 [RHEA:19497]
  Cofactors: pyruvate
  Location: Cytoplasm
  Function: Catalyzes the pyruvoyl-dependent decarboxylation of aspartate to produce beta-alanine.
  Evidence for the pathway: by sequence model

Pathway: (R)-pantothenate biosynthesis (cofactor biosynthesis) in Kocuria rhizophila (strain ATCC 9341 / DSM 348 / NBRC 103217 / DC2201).
